Organism: Homo sapiens
Source: DIANA-TarBase

Experimentally supported targets (468):
ABCA2, ABCC8, ABCF1, ABT1, ACBD5, ACTR3, ACVR1C, ADAM9, AEN, AKR1A1, ALDH1L2, ALDOA, ALOX5, ANKRD52, ANP32E, AP3M1, ARHGAP28, ARHGEF12, ARHGEF7, ARID1B, ARID3A, ATG16L1, ATP13A3, ATP2A2, ATP6V1C1,
ATP6V1G1, ATP8B3, B4GAT1, BACH1, BBX, BCKDK, BDP1, BIRC2, BIRC3, BMP5, BPTF, BRAF, BRMS1L, BRWD1, CALU, CBL, CBX5, CCDC71L, CCL7, CCND1, CCND2, CCNJ, CD80, CDK13, CDKN1A,
CDV3, CELSR3, CEP290, CHD9, CHST3, CKAP4, CLASP1, CLDN12, CLUH, CMKLR1, CNKSR3, CNOT1, CNOT11, CNOT7, CNTRL, COIL, COL15A1, COL1A1, COPB2, COQ10B, CPD, CPEB4, CREB3L1, CRY2, CRYBG3,
CTPS2, CTSA, CUL2, CXXC5, DCP2, DDHD1, DDX6, DHTKD1, DICER1, DIP2B, DLGAP4, DNASE1, DPF2, DPH3, DROSHA, DST, DUSP2, DUSP4, DUSP5, DYNC1H1, EDEM3, EHMT1, EIF2AK1, EIF2AK4, EIF3D,
EIF4E2, EIF4EBP2, ELK4, EML1, ENSG00000255103, EP400, EPG5, ERCC6, ETS1, FAM13A, FAM222B, FAM43A, FANCM, FAR1, FARP2, FBN1, FBXL14, FBXL5, FBXO11, FBXO22, FBXO6, FCHO2, FHIP2A, FIGN, FLCN,
FLII, FNDC3A, FNIP2, FOXP1, FUCA1, FZD2, FZD3, GARS1, GATM, GEMIN4, GGA3, GLB1, GLRX5, GLS, GMFB, GNG5, GNS, GOLT1B, GPATCH8, GPD2, GPHN, GPR137C, GPR63, GPR85, GTF2B,
H1-10, H2AZ2, HAPSTR1, HIF1AN, HIPK2, HIVEP2, HMGA2, HMGCS1, HOMER2, HOOK1, HOXA9, HSP90B1, HUWE1, IFI44L, IFITM10, IGDCC4, IGF1R, IGF2BP1, IGF2BP2, IKZF2, IL6R, ILRUN, INPP5F, INSR, IRGQ,
IRS2, ITGAV, ITSN2, JAK1, JAM3, KDM5B, KDM6A, KDM6B, KHSRP, KIF2A, KIF5C, KLF10, KLHL1, KLHL24, KLHL42, KMT2B, KMT2D, KPNA2, KPNA5, LARP1, LCOR, LDB2, LEPROT, LEPROTL1, LIMD1,
LPGAT1, LRBA, LRGUK, LRIG3, LRP1, MACC1, MAGI2, MAML3, MAP2K4, MAP3K1, MAP3K2, MAPK6, MAPKAP1, MARS2, MAVS, MBTPS2, MCM3AP, MDM4, MEAK7, MED12, MED13L, MED19, MED6, MELTF, MIB1,
MIEF1, MLLT10, MLXIP, MOB1A, MSH6, MTMR12, MTMR14, MTMR9, MTUS2, MUC16, MYCBP, MYCBP2, MYO1E, MYO5A, NAA30, NAP1L1, NARF, NBEAL2, NCKAP5L, NCOA6, NCOR1, NCOR2, NDUFV3, NEK9, NEMP1,
NFAT5, NHLRC3, NIPA1, NLK, NNT, NR4A1, NT5C2, NUP153, NUP155, NUP58, NXF1, OSGEPL1, OXA1L, OXSR1, P4HA2, PAPOLA, PARD3, PARP1, PATL1, PBX3, PCDHAC2, PCGF3, PCM1, PDCD4, PDE4DIP,
PDPR, PDS5A, PEDS1-UBE2V1, PEX11B, PFKFB3, PHF19, PHLDB2, PIEZO2, PIGM, PIGT, PKD1, PLAGL1, PLAGL2, PLCB4, PLD3, PLEC, PLEKHA8, PNKD, POLR3D, PPP1CA, PPP1R15B, PPP2CA, PPP2CB, PPP2R5D, PPP4C,
PRDM2, PRDM4, PRDM5, PREX1, PRKAA1, PRKAB2, PRMT2IP, PSMB2, PTGS2, PTPN14, PTPN6, PXT1, QARS1, RAB11FIP2, RAB3GAP2, RALY, RANBP2, RAP1GDS1, RBM19, RBMS1, RBMS2, RBPJ, RBPMS, RC3H2, RDX,
REV3L, RFTN1, RGS17, RHOB, RHOBTB3, RICTOR, RIMKLA, RIMOC1, RNF111, RNF167, RNF217, RNF44, RNFT1, ROGDI, RPAP1, RPUSD3, RRM2, RTKN, RTRAF, RUFY3, S100PBP, SEC16A, SEMA4C, SENP5, SERINC3,
SERPINA3, SERPINH1, SERTAD2, SF3B1, SFSWAP, SH3TC1, SHLD2, SIK1, SKIL, SLC16A3, SLC19A2, SLC29A1, SLC30A7, SLC31A1, SLC35D2, SLC37A4, SLC41A2, SLC43A3, SLC4A5, SLC5A6, SLCO5A1, SMARCC1, SMC1A, SNRNP200, SOBP,
SOCS7, SOX5, SP1, SRGN, STAMBP, STARD13, STAT3, STK4, STK40, STX3, SYNCRIP, SYNJ2, SYT16, TAB2, TAB3, TAF5L, TALDO1, TBC1D9, TENM3, TENT2, TET3, TGFBR3, TGIF1, TGOLN2, THBS1,
TIA1, TMEM132B, TMPO, TMPRSS2, TNFAIP1, TNFRSF11A, TNFSF10, TNFSF9, TPP2, TPR, TRAK1, TRAPPC1, TRIM25, TRIM32, TRRAP, TSC1, TSC22D2, TSC22D3, TSPAN14, TSPYL1, TTC17, TTI1, TTLL11, UAP1, UBASH3B,
UBE2D3, UBE2G2, UBE2K, UBR2, UNC5B, USP10, USP47, VEZT, VGLL3, VPS13C, VPS54, WASF2, WDR37, WDR48, WDR81, WIPI1, WSB1, XKR7, XPO1, XPR1, YAP1, YOD1, YTHDC2, ZBTB32, ZBTB5,
ZDHHC6, ZFHX2, ZFHX3, ZFHX4, ZFP36, ZFR, ZFYVE26, ZNF121, ZNF217, ZNF451, ZNF473, ZNF516, ZNF589, ZNF644, ZNF691, ZNF792, ZNF852, ZSWIM6

microRNA: hsa-let-7i-5p
